Biosynthetic pathway of NAD+ production starting from Na
Nicotinic acid: A case for a vitamin that moonlights for cancer?. Francesco Piacente, et al. Cell Cycle. 2017;16(18):1635-1636. PMC5602294, F1

Biosynthetic pathway of NAD+ production starting from Na. Nicotinic acid (Na) is converted to NAD+ through the 3-step Preiss-Handler pathway. NAPRT catalyzes the formation of nicotinic acid mononucleotide (NaMN) by adding a 5-phosphoribose group (P-ribose) from 5-phosphoribosyl-1-pyrophosphate to Na. NaMN is converted to nicotinic acid adenine dinucleotide (NaAD+) by nicotinamide mononucleotide adenylyltransferase 1/3 (NMNAT1–3). Finally, NAD+ synthase 1 (NADSYN1) converts NaAD+ to NAD+. The NAPRT gene is amplified and overexpressed in a subset of tumors, including ovarian, breast, pancreatic and prostate cancer. NAPRT-derived NAD+ supports the activity of DNA repair enzymes, such as PARP1/2, which, in turn, may be especially important in cancer cells with defective homologous recombination DNA repair to avoid catastrophic DNA damage. In addition, NAPRT-mediated NAD+ production turns out to be especially important for replenishing the mitochondrial NAD+ stores, for promoting OXPHOS, ATP synthesis, and protein synthesis and, ultimately, for regulating cell size. PAR: poly (ADP-ribose).

Candidate Homo sapiens genes, from OCR of the figure and alias matching: NAPRT, NMNAT1, NMNAT3, NADSYN1
